GABA-A receptor (Gabra2, Gabrg2)
Rattus norvegicus, CORUM

Functions: GABA-A receptor activity
Cell line: Brain
Purification: experimental
Reference: PMID 8557845

Subunits (1):
- Gabra2 (gamma-aminobutyric acid type A receptor subunit alpha 2): Gamma-aminobutyric acid receptor subunit alpha-2
